Pathway: UMP biosynthesis via de novo pathway
Organism: Neisseria meningitidis serogroup C / serotype 2a (strain ATCC 700532 / DSM 15464 / FAM18)

Class: Pyrimidine metabolism

Sub-pathway: (S)-dihydroorotate from bicarbonate
Step 2 of 3: Aspartate carbamoyltransferase catalytic subunit, gene pyrB (NMC0098), UniProt A1KRE1, EC 2.1.3.2
  carbamoyl phosphate + L-aspartate = N-carbamoyl-L-aspartate + phosphate + H(+) [RHEA:20013]
  Evidence for the pathway: by sequence model
Step 3 of 3: Dihydroorotase, gene pyrC (NMC0633), UniProt A1KSU5, EC 3.5.2.3
  (S)-dihydroorotate + H2O = N-carbamoyl-L-aspartate + H(+) [RHEA:24296]
  Cofactors: Zn(2+)
  Function: Catalyzes the reversible cyclization of carbamoyl aspartate to dihydroorotate.
  Evidence for the pathway: by sequence model

Sub-pathway: orotate from (S)-dihydroorotate (quinone route)
Step 1 of 1: Dihydroorotate dehydrogenase (quinone), gene pyrD (NMC0218), UniProt A1KRQ4, EC 1.3.5.2
  (S)-dihydroorotate + a quinone = orotate + a quinol [RHEA:30187]
  Cofactors: FMN
  Location: Cell membrane; Peripheral membrane protein
  Function: Catalyzes the conversion of dihydroorotate to orotate with quinone as electron acceptor.
  Evidence for the pathway: by sequence model

Sub-pathway: UMP from orotate
Step 1 of 2: Orotate phosphoribosyltransferase, gene pyrE (NMC0345), UniProt A1KS25, EC 2.4.2.10
  orotidine 5'-phosphate + diphosphate = orotate + 5-phospho-alpha-D-ribose 1-diphosphate [RHEA:10380]
  Cofactors: Mg(2+)
  Function: Catalyzes the transfer of a ribosyl phosphate group from 5-phosphoribose 1-diphosphate to orotate, leading to the formation of orotidine monophosphate (OMP).
  Evidence for the pathway: by sequence model
Step 2 of 2: Orotidine 5'-phosphate decarboxylase, gene pyrF (NMC0768), UniProt A1KT74, EC 4.1.1.23
  orotidine 5'-phosphate + H(+) = UMP + CO2 [RHEA:11596]
  Function: Catalyzes the decarboxylation of orotidine 5'-monophosphate (OMP) to uridine 5'-monophosphate (UMP).
  Evidence for the pathway: by sequence model
